Reaction: (R)-alpha-Cyano(6-methoxy-2-naphthyl)-methanol (MNXM162879) + (1R)-trans-3-(2,2-Dichlorovinyl)-2,2-dimethylcyclopropane carboxylate (MNXM163939) = (R)-alpha-Cyano(6-methoxy-2-naphthyl)-methyl-(1R)-trans-3-(2,2-dichlorovinyl)-2,2-dimethylcyclopropane carboxylate (MNXM165337) + H2O (WATER)
Not balanced or not checked.

The same reaction in each source database:
- SABIO-RK: H2O + (R)-alpha-Cyano(6-methoxy-2-naphthyl)-methyl-(1R)-trans-3-(2,2-dichlorovinyl)-2,2-dimethylcyclopropane carboxylate = (1R)-trans-3-(2,2-Dichlorovinyl)-2,2-dimethylcyclopropane carboxylate + (R)-alpha-Cyano(6-methoxy-2-naphthyl)-methanol

Names: carboxylesterase
EC numbers: 3.1.1.1 (carboxylesterase)
Source identifiers: SABIO-RK 9842
MetaNetX MNXR134048
